Pathway: L-valine biosynthesis
Organism: Actinobacillus pleuropneumoniae serotype 5b (strain L20)

Class: Amino-acid biosynthesis

Sub-pathway: L-valine from pyruvate
Step 2 of 4: Ketol-acid reductoisomerase (NADP(+)), gene ilvC (APL_1853), UniProt A3N3E9, EC 1.1.1.86
  (2R)-2,3-dihydroxy-3-methylbutanoate + NADP(+) = (2S)-2-acetolactate + NADPH + H(+) [RHEA:22068]
  (2R,3R)-2,3-dihydroxy-3-methylpentanoate + NADP(+) = (S)-2-ethyl-2-hydroxy-3-oxobutanoate + NADPH + H(+) [RHEA:13493]
  Cofactors: Mg(2+)
  Evidence for the pathway: by sequence model
Step 3 of 4: Dihydroxy-acid dehydratase, gene ilvD (APL_0097), UniProt A3MYG9, EC 4.2.1.9
  (2R)-2,3-dihydroxy-3-methylbutanoate => 3-methyl-2-oxobutanoate + H2O [RHEA:24809]
  (2R,3R)-2,3-dihydroxy-3-methylpentanoate => (S)-3-methyl-2-oxopentanoate + H2O [RHEA:27694]
  Cofactors: [2Fe-2S] cluster, Mg(2+)
  Function: Functions in the biosynthesis of branched-chain amino acids. Catalyzes the dehydration of (2R,3R)-2,3-dihydroxy-3-methylpentanoate (2,3-dihydroxy-3-methylvalerate) into 2-oxo-3-methylpentanoate (2-oxo-3-methylvalerate) and of (2R)-2,3-dihydroxy-3-methylbutanoate (2,3-dihydroxyisovalerate) into 2-oxo-3-methylbutanoate (2-oxoisovalerate), the penultimate precursor to L-isoleucine and L-valine, respectively.
  Evidence for the pathway: by sequence model
